mir-133a1
Type: microRNA
Organism: Homo sapiens
Identifier: URS00005EB596_9606

Targets:
mir-133a1 (microRNA) down-regulates the quantity of IGF1R by post transcriptional regulation (indirect). PMID 17996649